# oligoxyloglucan reducing-end-specific cellobiohydrolase
KEGG ortholog K18651
Symbol: XGCA
EC: 3.2.1.150

[Functional classification]
  KEGG Orthology (KO) > Not Included in Pathway or Brite > Unclassified: metabolism > Enzymes with EC numbers
  Enzymes > 3. Hydrolases > 3.2  Glycosylases > 3.2.1  Glycosidases, i.e. enzymes that hydrolyse O- and S-glycosyl compounds > 3.2.1.150  oligoxyloglucan reducing-end-specific cellobiohydrolase

[Cross-references]
  CAZy: GH74

[References]
  Yaoi K and Mitsuishi Y. Purification, characterization, cloning, and expression of a novel xyloglucan-specific glycosidase, oligoxyloglucan reducing end-specific cellobiohydrolase. J Biol Chem 277:48276-81 (2002) doi:10.1074/jbc.M208443200
